Pyridoxine 5'-phosphate biosynthesis in Rhodopirellula baltica (strain DSM 10527 / NCIMB 13988 / SH1)

Class: Cofactor biosynthesis

Sub-pathway: pyridoxine 5'-phosphate from D-erythrose 4-phosphate
Step 3 of 5: Phosphoserine aminotransferase, gene serC (RB6246), UniProt Q7UQL3, EC 2.6.1.52
  O-phospho-L-serine + 2-oxoglutarate = 3-phosphooxypyruvate + L-glutamate [RHEA:14329]
  4-(phosphooxy)-L-threonine + 2-oxoglutarate = (R)-3-hydroxy-2-oxo-4-phosphooxybutanoate + L-glutamate [RHEA:16573]
  Cofactors: pyridoxal 5'-phosphate
  Location: Cytoplasm
  Evidence for the pathway: by sequence model
Step 4 of 5: 4-hydroxythreonine-4-phosphate dehydrogenase, gene pdxA (RB7885), UniProt Q7UMZ2, EC 1.1.1.262
  4-(phosphooxy)-L-threonine + NAD(+) = 3-amino-2-oxopropyl phosphate + CO2 + NADH [RHEA:32275]
  Cofactors: a divalent metal cation
  Location: Cytoplasm
  Evidence for the pathway: by similarity
Step 5 of 5: Pyridoxine 5'-phosphate synthase, gene pdxJ (RB536), UniProt Q7UYK5, EC 2.6.99.2
  3-amino-2-oxopropyl phosphate + 1-deoxy-D-xylulose 5-phosphate = pyridoxine 5'-phosphate + phosphate + 2 H2O + H(+) [RHEA:15265]
  Location: Cytoplasm
  Function: Catalyzes the complicated ring closure reaction between the two acyclic compounds 1-deoxy-D-xylulose-5-phosphate (DXP) and 3-amino-2-oxopropyl phosphate (1-amino-acetone-3-phosphate or AAP) to form pyridoxine 5'-phosphate (PNP) and inorganic phosphate.
  Evidence for the pathway: by sequence model
